Pathway: glycerophospholipid metabolism
Organism: Hahella chejuensis (strain KCTC 2396)

Class: Membrane lipid metabolism

Member: Glycerol-3-phosphate dehydrogenase [NAD(P)+], gene gpsA (HCH_02763), UniProt Q2SIH7, EC 1.1.1.94
  dihydroxyacetone phosphate + NADH + H(+) => sn-glycerol 3-phosphate + NAD(+) [RHEA:11092]
  dihydroxyacetone phosphate + NADPH + H(+) => sn-glycerol 3-phosphate + NADP(+) [RHEA:11096]
  Location: Cytoplasm
  Function: Catalyzes the reduction of the glycolytic intermediate dihydroxyacetone phosphate (DHAP) to sn-glycerol 3-phosphate (G3P), the key precursor for phospholipid synthesis.
  Evidence for the pathway: by sequence model
